A KEGG ortholog group

[Diseases]
- Oral-facial-digital syndrome (H00454)
- Retinitis pigmentosa (H00527)
- Joubert syndrome and related disorders (H00530)
- Simpson-Golabi-Behmel syndrome (H01215)

[Functional classification]
- KEGG Orthology (KO) > Brite Hierarchies > Protein families: genetic information processing > Chromosome and associated proteins
- KEGG Orthology (KO) > Brite Hierarchies > Protein families: signaling and cellular processes > Cilium and associated proteins
- Chromosome and associated proteins > Eukaryotic type > Centrosome formation proteins > Centriole proteins
- Chromosome and associated proteins > Eukaryotic type > Centrosome formation proteins > Pericentriolar materials (PCM) > Centriolar satellite
- Chromosome and associated proteins > Eukaryotic type > Centrosome formation proteins > Centrosome duplication proteins > Centriole replication proteins
- Cilium and associated proteins > Primary cilia and associated proteins > Other primary cilia associated proteins

This ortholog is oral-facial-digital syndrome 1 protein.
KEGG ortholog K16480
Symbol: OFD1

[Genes in model organisms]
- Homo sapiens (human): OFD1
- Mus musculus (house mouse): Ofd1
- Rattus norvegicus (rat): Ofd1
- Danio rerio (zebrafish): ofd1

[References]
- Romio L et al. OFD1 is a centrosomal/basal body protein expressed during mesenchymal-epithelial transition in human nephrogenesis. J Am Soc Nephrol 15:2556-68 (2004) doi:10.1097/01.ASN.0000140220.46477.5C
- Singla V et al. Ofd1, a human disease gene, regulates the length and distal structure of centrioles. Dev Cell 18:410-24 (2010) doi:10.1016/j.devcel.2009.12.022
